Gene cluster studied by experiment.
Organism: Bacteroides massiliensis
Genome: NZ_KB905472.1, 535723-561211
Loci: 
Evidence: sequence homology analysis
PMID: 31275257

Genes in order:

HMPREF1534_RS16690, 1-1853 (+): transporter, TC 1.B.14.6.1
HMPREF1534_RS16685 (nanU), 1884-3398 (+): transporter, TC 8.A.46.1.4
HMPREF1534_RS16680, 3526-5166 (+): CAZyme, CBM93 + GH33
HMPREF1534_RS16675, 5167-7176 (+): CAZyme, GH20
HMPREF1534_RS16670, 7178-7843 (+): CAZyme, CE3
HMPREF1534_RS16665, 7840-9909 (+): CAZyme, CE3 + CE20
HMPREF1534_RS16660, 9962-12562 (+): CAZyme, GH2
HMPREF1534_RS16655, 12578-14902 (+): CAZyme, GH20
HMPREF1534_RS16650, 14919-16058 (+): cyclically-permuted mutarotase family protein
HMPREF1534_RS16645, 16055-18115 (+): CAZyme, GH20
HMPREF1534_RS16640, 18122-20374 (+): CAZyme, GH92
HMPREF1534_RS16635, 20383-22887 (+): CAZyme, GH2
HMPREF1534_RS16630 (nagA), 23066-24229 (+): CAZyme, CE9
HMPREF1534_RS16625, 24453-25106 (-): transporter, TC 3.A.1.128.2
HMPREF1534_RS16620, 25103-25489 (-): hypothetical protein

Together, these records describe host glycan degradation locus of Bacteroides massiliensis (PUL0097).